Pathway figure: PepT1-nucleotide-binding oligomerization domain (NOD) pathway
Paper: The role and pathophysiological relevance of membrane transporter PepT1 in intestinal inflammation and inflammatory bowel disease. Sarah A. Ingersoll, et al. Am J Physiol Gastrointest Liver Physiol. 2012 Mar 1;302(5):G484-G492. PMC3311434, F2
Text mining of the figure suggests these Homo sapiens genes: MAPK8, MAPK9, MAPK14, MAPK10, MAPK1, RIPK2, MAPK3, NFKB1, MAPK11, MAPK13, SLC15A1, MAPK12, CXCL8, CCL2

Caption: The PepT1-nucleotide-binding oligomerization domain (NOD) pathway. Upon intracellular accumulation of bacterial di/tripeptides in intestinal epithelial cells via PepT1-mediated transport, bacterial di/tripeptides interact with the NOD1/2 receptors. Associations of NOD1/2 receptors with receptor-interacting serine/threonine-protein kinase (RICK) trigger downstream activation of NF-κB and MAPK pathways leading to proinflammatory cytokine/chemokine production. Tri-DAP was previously shown to directly interact with the leucine-rich repeat (LRR) region of NOD1 to mediate its effects, whereas MDP interacts with NOD2. Because of the increase in proinflammatory cytokine/chemokine production, increased infiltration of neutrophils into inflammatory regions occurs. CARD, caspase-recruitment domains.
